One subsystem of OptFlux repository model iCyp752, a genome-scale metabolic model of an organism that the file does not name: 1 reaction and 1 gene.
The model file names no subsystems; reactions are grouped by the subsystem or pathway that their identifiers have in BiGG, VMH, KEGG or MetaCyc, so a group may be only a fragment of its pathway.

1. Superoxide:superoxide oxidoreductase, EC 1.15.1.1
   2 H+ + 2 O2- -> O2 + H2O2  (cytosol)
   Genes: PCC8801_0424

Subsystem: superoxide radicals degradation